DNA synthesome complex (17 subunits)

Organism: Homo sapiens

Subunits
Proliferating cell nuclear antigen (PCNA, UniProt P12004)
DNA polymerase alpha catalytic subunit (POLA1, UniProt P09884), EC 2.7.7.7. Plays an essential role in the initiation of DNA replication. During the S phase of the cell cycle, the DNA polymerase alpha complex (composed of a catalytic subunit POLA1/p180, a regulatory subunit POLA2/p70 and two primase subunits PRIM1/p49 and PRIM2/p58) is recruited to DNA at the replicative forks via direct interactions with MCM10 and WDHD1. The primase subunit of the polymerase alpha complex initiates DNA synthesis by oligomerising short RNA primers on both leading and lagging strands. These primers are initially extended by the polymerase alpha catalytic subunit and subsequently transferred to polymerase delta and polymerase epsilon for processive synthesis on the lagging and leading strand, respectively. The reason this transfer occurs is because the polymerase alpha has limited processivity and lacks intrinsic 3' exonuclease activity for proofreading error, and therefore is not well suited for replicating long complexes.
DNA polymerase subunit alpha B (POLA2, UniProt Q14181). May play an essential role at the early stage of chromosomal DNA replication by coupling the polymerase alpha/primase complex to the cellular replication machinery
DNA polymerase delta catalytic subunit (POLD1, UniProt P28340), EC 2.7.7.7. Possesses two enzymatic activities: DNA synthesis (polymerase) and an exonucleolytic activity that degrades single stranded DNA in the 3'- to 5'-direction. Required with its accessory proteins (proliferating cell nuclear antigen (PCNA) and replication factor C (RFC) or activator 1) for leading strand synthesis. Also involved in completing Okazaki fragments initiated by the DNA polymerase alpha/primase complex.
DNA polymerase delta subunit 2 (POLD2, UniProt P49005), EC 2.7.7.7. The function of the small subunit is not yet clear.
DNA polymerase delta subunit 3 (POLD3, UniProt Q15054). Required for optimal DNA polymerase delta activity
DNA polymerase delta subunit 4 (POLD4, UniProt Q9HCU8). Required for optimal DNA polymerase delta activity. May contribute to PCNA-dependent activity of DNA polymerase delta.
DNA polymerase epsilon catalytic subunit A (POLE, UniProt Q07864), EC 2.7.7.7. Participates in DNA repair and in chromosomal DNA replication.
DNA polymerase epsilon subunit 2 (POLE2, UniProt P56282), EC 2.7.7.7. Participates in DNA repair and in chromosomal DNA replication.
DNA polymerase epsilon subunit 3 (POLE3, UniProt Q9NRF9), EC 2.7.7.7. Forms a complex with DNA polymerase epsilon subunit CHRAC1 and binds naked DNA, which is then incorporated into chromatin, aided by the nucleosome-remodeling activity of ISWI/SNF2H and ACF1.
DNA polymerase epsilon subunit 4 (POLE4, UniProt Q9NR33), EC 2.7.7.7. May play a role in allowing polymerase epsilon to carry out its replication and/or repair function.
DNA primase small subunit (PRIM1, UniProt P49642), EC 2.7.7.-. DNA primase is the polymerase that synthesizes small RNA primers for the Okazaki fragments made during discontinuous DNA replication.
DNA primase large subunit (PRIM2, UniProt P49643), EC 2.7.7.-. DNA primase is the polymerase that synthesizes small RNA primers for the Okazaki fragments made during discontinuous DNA replication.
Replication factor C subunit 1 (RFC1, UniProt P35251)
Replication protein A 70 kDa DNA-binding subunit (RPA1, UniProt P27694). As part of the heterotrimeric replication protein A complex (RPA/RP-A), binds and stabilizes single-stranded DNA intermediates, that form during DNA replication or upon DNA stress. It prevents their reannealing and in parallel, recruits and activates different proteins and complexes involved in DNA metabolism. Thereby, it plays an essential role both in DNA replication and the cellular response to DNA damage (PubMed:9430682). In the cellular response to DNA damage, the RPA complex controls DNA repair and DNA damage checkpoint activation. Through recruitment of ATRIP activates the ATR kinase a master regulator of the DNA damage response (PubMed:24332808). It is required for the recruitment of the DNA double-strand break repair factors RAD51 and RAD52 to chromatin in response to DNA damage (PubMed:17765923). Also recruits to sites of DNA damage proteins like XPA and XPG that are involved in nucleotide excision repair and is required for this mechanism of DNA repair (PubMed:7697716). Plays also a role in base excision repair (BER) probably through interaction with UNG (PubMed:9765279). Through RFWD3 may activate CHEK1 and play a role in replication checkpoint control. Also recruits SMARCAL1/HARP, which is involved in replication fork restart, to sites of DNA damage. May also play a role in telomere maintenance (PubMed:17959650). As part of the alternative replication protein A complex, aRPA, binds single-stranded DNA and probably plays a role in DNA repair. Compared to the RPA2-containing, canonical RPA complex, may not support chromosomal DNA replication and cell cycle progression through S-phase. The aRPA may not promote efficient priming by DNA polymerase alpha but could support DNA synthesis by polymerase delta in presence of PCNA and replication factor C (RFC), the dual incision/excision reaction of nucleotide excision repair and RAD51-dependent strand exchange (PubMed:19996105).
DNA topoisomerase 1 (TOP1, UniProt P11387), EC 5.99.1.2